SIRAL1 (family with sequence similarity 118, member B)
Signalling relations curated in SPIKE. Organism: Homo sapiens.

Interacts with: RASGRP2 (Y2H) [PMID 16169070, 17145710]